Target: EP300 lysine acetyltransferase
Class: protein
Family: Non-enzymatic BRD containing proteins
Genes: human EP300; mouse Ep300; rat Ep300

Ligands:
1. TTK21 (activator, activation; human; PMID 23804093)
2. C646 (inhibitor, inhibition; pKi 6.4; human; PMID 20534345)
3. H3-CoA-20 (inhibitor, inhibition; pIC50 3.7; human; PMID 10882143)
4. I-CBP112 (inhibitor, inhibition; pKd 6.2; human)
5. Lys-CoA (inhibitor, inhibition; pIC50 6.3; human; PMID 10882143)
6. SGC-CBP30 (inhibitor, inhibition, selective; pIC50 7.4; human; PMID 24497428)
7. anacardic acid (inhibitor, inhibition; pIC50 5.3; human; PMID 12624111)
8. curcumin (inhibitor, inhibition; pIC50 4.6; human; PMID 15383533)
9. epigallocatechin-3-gallate (inhibitor, inhibition; pIC50 4.5; human; PMID 19147572)
10. garcinol (inhibitor, inhibition; pIC50 5.2; human; PMID 15155757)
11. inobrodib (inhibitor, inhibition; pKd 8.8; human; PMID 33431496)
12. inobrodib (inhibitor, inhibition; pIC50 7.7; human; PMID 33431496)
13. plumbagin (inhibitor, inhibition; pIC50 4.6; human; PMID 19570987)
14. CBPD-268 (binding; pIC50 8.0; human; PROTAC; PMID 38477974)
15. CBPD-409 (binding; human; PROTAC; PMID 38530938)